Ortholog: stigmatellin polyketide synthase StiD
KEGG ortholog K16408
Symbol: stiD

Pathways:
* Type I polyketide structures (map01052)
